PROS1: pathway-derived functional interactions
Reactome functional interaction network. Organism: Homo sapiens.

- PROS1 acts on [catalysis, same complex, same reaction] F8.
- PROS1 inhibits (-) [inhibition] F10.
- PROS1 inhibits (-) and is acted on by [activation, inhibition] F2.
- PROS1 is acted on by [activation, catalysis, inhibition] F5.
- PROS1 is acted on by [catalysis] FURIN, GGCX.
- PROS1 is functionally linked, without direction, to [same complex, same reaction] F9.
- PROS1 is functionally linked, without direction, to [same complex, shared input] C4BPA, C4BPB, MERTK, PROC.